Pathway figure: Model for three distinct outcomes resulting from R-Smad C-terminal and linker phosphorylation by Gsk3B
Paper: New insights into extracellular and post-translational regulation of TGF-β family signalling pathways. Osamu Shimmi, et al. J Biochem. 2013 Jul;154(1):11-19. PMC3693483, F3
Text mining of the figure suggests these Homo sapiens genes: TGFB3, TGFB2, TGFB1, GSK3B, GSK3A

Caption: Model for three distinct outcomes resulting from R-Smad C-terminal and linker phosphorylation by Gsk3-β. Schematic of potential outcomes within a cell stimulated by TGF-β activating the canonical Type I receptor kinase (RI) pathway and Wnt activating an unconventional Frizzled/Dishevelled (Fz) pathway. Both pathways lead to R-Smad phosphorylation; RI phosphorylates R-Smad directly on its C-Terminus (purple P), while the Fz pathway stimulates the Gsk3-β kinase to phosphorylate R-Smad on its linker region (green P). Red and blue arrows indicate the direction of phosphate transfer from kinase to R-Smad. Right side: when phosphorylated by RI only, R-Smads move to the nucleus (black arrow) and elicit an expected outcome—TGF-β dependent responses. Middle: when phosphorylated by RI and Gsk3-β, R-Smads move to the proteasome for degradation (black arrow), an outcome that terminates TGF-β signalling. Left side: when phosphorylated by Gsk3-β only, R-Smads move to the nucleus and induce a novel outcome—the restriction of self-renewing mitosis as seen in Drosophila sensory organ precursor cells ().
